Receptor: AT2G23450
Organism: Arabidopsis thaliana

Ligands in cell-cell communication lists:
1. ANN5 (Annexin D5): listed by PlantPhoneDB; from orthologs
2. ARF2-A (ADP-ribosylation factor 2-A): listed by PlantPhoneDB; from orthologs
3. ARFA1D: listed by PlantPhoneDB; from orthologs
4. AT1G13230: listed by PlantPhoneDB; from orthologs
5. AT1G23410: listed by PlantPhoneDB; from orthologs
6. AT2G36170: listed by PlantPhoneDB; from orthologs
7. ATGSTF13: listed by PlantPhoneDB; from orthologs
8. DRT100 (DNA damage-repair/toleration protein DRT100): listed by PlantPhoneDB; from orthologs
9. FLR1 (Leucine-rich repeat protein FLOR 1): listed by PlantPhoneDB; from orthologs
10. GP ALPHA 1: listed by PlantPhoneDB; from orthologs
11. GSTF10 (Glutathione S-transferase F10): listed by PlantPhoneDB; from orthologs
12. GSTF11 (Glutathione S-transferase F11): listed by PlantPhoneDB; from orthologs
13. GSTF12 (Glutathione S-transferase F12): listed by PlantPhoneDB; from orthologs
14. GSTF14 (Glutathione S-transferase F14): listed by PlantPhoneDB; from orthologs
15. GSTF2 (Glutathione S-transferase F2): listed by PlantPhoneDB; from orthologs
16. GSTF3 (Glutathione S-transferase F3): listed by PlantPhoneDB; from orthologs
17. GSTF4 (Glutathione S-transferase F4): listed by PlantPhoneDB; from orthologs
18. GSTF5 (Glutathione S-transferase F5): listed by PlantPhoneDB; from orthologs
19. GSTF6 (Glutathione S-transferase F6): listed by PlantPhoneDB; from orthologs
20. GSTF7 (Glutathione S-transferase F7): listed by PlantPhoneDB; from orthologs
21. GSTF8 (Glutathione S-transferase F8, chloroplastic): listed by PlantPhoneDB; from orthologs
22. GSTF9 (Glutathione S-transferase F9): listed by PlantPhoneDB; from orthologs
23. HSP81-2: listed by PlantPhoneDB; from orthologs
24. HSP81-3: listed by PlantPhoneDB; from orthologs
25. HSP90.1: listed by PlantPhoneDB; from orthologs
26. Hsp81.4: listed by PlantPhoneDB; from orthologs
27. PAP3 (Purple acid phosphatase 3): listed by PlantPhoneDB; from IntAct
28. PGIP1 (Polygalacturonase inhibitor 1): listed by PlantPhoneDB; from orthologs
29. PGIP2 (Polygalacturonase inhibitor 2): listed by PlantPhoneDB; from orthologs
30. RLP16 (Putative receptor-like protein 16): listed by PlantPhoneDB; from orthologs
31. RLP2 (Receptor-like protein 2): listed by PlantPhoneDB; from orthologs
32. RLP29 (Receptor like protein 29): listed by PlantPhoneDB; from orthologs
33. RLP3 (Receptor-like protein 3): listed by PlantPhoneDB; from orthologs
34. RLP36 (Receptor-like protein 36): listed by PlantPhoneDB; from orthologs
35. RLP43 (Receptor-like protein 43): listed by PlantPhoneDB; from orthologs
36. SHD: listed by PlantPhoneDB; from orthologs
37. TMM (Protein TOO MANY MOUTHS): listed by PlantPhoneDB; from orthologs
38. UBQ1: listed by PlantPhoneDB; from orthologs
39. UBQ10 (Polyubiquitin 10): listed by PlantPhoneDB; from orthologs
40. UBQ11 (Polyubiquitin 11): listed by PlantPhoneDB; from orthologs
41. UBQ14 (Polyubiquitin 14): listed by PlantPhoneDB; from orthologs
42. UBQ3 (Polyubiquitin 3): listed by PlantPhoneDB; from orthologs
43. UBQ5: listed by PlantPhoneDB; from orthologs
44. UBQ6: listed by PlantPhoneDB; from orthologs
45. UBQ9 (Polyubiquitin 9): listed by PlantPhoneDB; from orthologs